Bioinformatic Analysis of the Effect of the Sirtuin Family on Differentiated Thyroid Carcinoma
Bioinformatic Analysis of the Effect of the Sirtuin Family on Differentiated Thyroid Carcinoma. Lijun Yao, et al. Biomed Res Int. 2022;2022:5794118. PMC8818415, F8

Carbon metabolism in cancer pathway. SIRTs and coregulated genes are noted in a red circle. Solid arrow represents epicardial activation; dashed arrow represents septal activation; T-shaped arrow represents inhibition.

Candidate Homo sapiens genes, from OCR of the figure and alias matching: GLA, PIR, PTEN, MTOR, CA1, BOK
